MNXR149334: 6-O-(beta-D-xylopyranosyl)-beta-D-glucopyranoside 6-O-(beta-D-xylosyl)-beta-D-glucohydrolase

Reaction: a 6-O-(beta-D-xylopyranosyl)-beta-D-glucopyranoside (MNXM7003) + H2O (WATER) = Alcohol (MNXM730842) + a 6-O-(beta-D-xylopyranosyl)-beta-D-glucopyranose (MNXM735231)
Not balanced or not checked.
Compounds:
- a 6-O-(beta-D-xylopyranosyl)-beta-D-glucopyranoside (MNXM7003; chebi:2220), C11H19O10*, charge 0, SMILES [*]O[C@@H]1O[C@H](CO[C@@H]2OC[C@@H](O)[C@H](O)[C@H]2O)[C@@H](O)[C@H](O)[C@H]1O
- H2O (WATER; mnx:WATER), H2O, charge 0, SMILES [H]O[H]
- Alcohol (MNXM730842; keggC:C00069), H4O*, charge 0, SMILES [H]O[*]([H])([H])[H]
- a 6-O-(beta-D-xylopyranosyl)-beta-D-glucopyranose (MNXM735231; chebi:16405), C11H20O10, charge 0, SMILES O[C@@H]1[C@@H](O)[C@H](O)O[C@H](CO[C@@H]2OC[C@@H](O)[C@H](O)[C@H]2O)[C@H]1O
EC numbers: 3.2.1.149 (beta-primeverosidase)

The same reaction in each source database:
- KEGG R05788 (6-O-(beta-D-xylopyranosyl)-beta-D-glucopyranoside 6-O-(beta-D-xylosyl)-beta-D-glucohydrolase): 6-O-(beta-D-Xylopyranosyl)-beta-D-glucopyranoside + H2O <=> 6-O-(beta-D-Xylopyranosyl)-beta-D-glucopyranose + Alcohol
